Pathway: 4-amino-4-deoxy-beta-L-arabinose-lipid A biosynthesis
Organism: Salmonella paratyphi C (strain RKS4594)

Class: Lipopolysaccharide metabolism

Member: Undecaprenyl phosphate-alpha-4-amino-4-deoxy-L-arabinose arabinosyl transferase, gene arnT (SPC_1410), UniProt C0Q067, EC 2.4.2.43
  4-amino-4-deoxy-alpha-L-arabinopyranosyl di-trans,octa-cis-undecaprenyl phosphate + lipid IVA = lipid IIA + di-trans,octa-cis-undecaprenyl phosphate.
  Location: Cell inner membrane; Multi-pass membrane protein
  Function: Catalyzes the transfer of the L-Ara4N moiety of the glycolipid undecaprenyl phosphate-alpha-L-Ara4N to lipid A. The modified arabinose is attached to lipid A and is required for resistance to polymyxin and cationic antimicrobial peptides.
  Evidence for the pathway: by sequence model
